Relations of Homo sapiens MIR200CHG in Comparative Toxicogenomics Database, through Pathway Commons

MIR200CHG is affected by sodium arsenite [PMID 34032870].